Organism: Homo sapiens
Source: CORUM
Cell line: HEK293 cells, HCT116 cells
Purification: far western blotting; mass spectrometry studies of complexes; flag tag
Reference: PMID 33961781

Subunits (2):
- PDE9A (phosphodiesterase 9A): High affinity cGMP-specific 3',5'-cyclic phosphodiesterase 9A
- UNC119 (unc-119 lipid binding chaperone): Protein unc-119 homolog A

Complex: PDE9A-UNC119 complex
UNC119 is similar in structure to lipid-binding proteins like cGMP phosphodiesterase (PDEdelta) and was found to interact with PDE8A (PMID: 29931788).
Functions: 3',5'-cyclic-GMP phosphodiesterase activity
